MNXR145745: reaction in the MetaNetX namespace

Reaction: Mycothiol (oxidized - dimer) + 2 glutathione = glutathione disulfide + 2 mycothiol
Not balanced or not checked.
Compounds:
- Mycothiol (oxidized - dimer) (MNXM12305; biggM:mssg)
- glutathione (MNXM490899; chebi:57925), C10H16N3O6S, charge -1, SMILES [NH3+][C@@H](CCC(=O)N[C@@H](CS)C(=O)NCC(=O)[O-])C(=O)[O-]
- glutathione disulfide (MNXM1371191; chebi:58297), C20H30N6O12S2, charge -2, SMILES [NH3+][C@@H](CCC(=O)N[C@@H](CSSC[C@H](NC(=O)CC[C@H]([NH3+])C(=O)[O-])C(=O)NCC(=O)[O-])C(=O)NCC(=O)[O-])C(=O)[O-]
- mycothiol (MNXM726899; chebi:16768), C17H30N2O12S, charge 0, SMILES CC(=O)N[C@@H](CS)C(=O)N[C@H]1[C@@H](O[C@@H]2[C@H](O)[C@H](O)[C@@H](O)[C@H](O)[C@H]2O)O[C@H](CO)[C@@H](O)[C@@H]1O

The same reaction in each source database:
- BiGG MYCTR2: 2 Reduced glutathione + Mycothiol (oxidized - dimer) = Oxidized glutathione + 2 Mycothiol (reduced)
